Reaction: O2 + Glycolate <-> Glyoxylate + H2O2 (SABIO-RK)

Brassica rapa subsp. chinensis: (S)-2-hydroxy-acid oxidase (EC 1.1.3.15). Source: The recognition of glycolate oxidase apoprotein with flavin analogs in higher plants (PMID 15253155).
  O2 + Glycolate => Glyoxylate + H2O2; tissue leaf; cofactor Riboflavin-5-phosphate
  Glycolate + O2 => H2O2 + Glyoxylate; tissue leaf; cofactor FAD
Homo sapiens: (S)-2-hydroxy-acid oxidase (EC 1.1.3.15).
  O2 + Glycolate => H2O2 + Glyoxylate; rate law Substrate inhibition; recombinant; pH 7, 30 °C; kcat 3.5 ± 0.2 s^-1, Km(Glycolate) 8.6e-05 ± 2.2e-05 M, Ki(Glycolate) 0.017 ± 0.004 M
  Glycolate + O2 => H2O2 + Glyoxylate; rate law Michaelis-Menten; recombinant; pH 8, 37 °C; kcat 7.6 ± 1 s^-1, concentration(Glycolate) 0 to 0.001 M, Km(Glycolate) 0.00033 ± 0.0001 M
  Glycolate + O2 => H2O2 + Glyoxylate; rate law Michaelis-Menten; recombinant; pH 8, 37 °C; concentration(Glycolate) 0.001 M, Km(O2) 0.00037 ± 0.00011 M, kcat 7.6 ± 1 s^-1
  O2 + Glycolate => Glyoxylate + H2O2; rate law Michaelis-Menten; recombinant; pH 7.5, 37 °C; Km(Glycolate) 0.000141 ± 1.6e-05 M, kcat/Km(Glycolate) 2.9e+04 ± 3000 M^-1 s^-1, concentration(unknown compound) 1.5e-08 M, kcat 4.1 ± 0.1 s^-1, concentration(Glycolate) 0 to 0.006 M
Oryza sativa: (S)-2-hydroxy-acid oxidase (EC 1.1.3.15).
  O2 + Glycolate => H2O2 + Glyoxylate; pH 8, 30 °C; concentration(Riboflavin-5-phosphate) 0.0001 M, concentration(Glycolate) 0.005 M, Km(Glycolate) 0.00046 M
  Glycolate + O2 => Glyoxylate + H2O2; rate law Competitive inhibition; pH 8, 30 °C; Ki(Oxalate) 0.00216 M, concentration(Glycolate) 0.005 M, concentration(Riboflavin-5-phosphate) 0.0001 M
  Glycolate + O2 => H2O2 + Glyoxylate; pH 8, 30 °C; concentration(Glycolate) 0.005 M, Km(Glycolate) 0.0005 M, concentration(Riboflavin-5-phosphate) 0.0001 M
  Glycolate + O2 => Glyoxylate + H2O2; rate law Competitive inhibition; pH 8, 30 °C; concentration(Riboflavin-5-phosphate) 0.0001 M, Ki(Oxalate) 0.00209 M, concentration(Glycolate) 0.005 M
Zea mays: (S)-2-hydroxy-acid oxidase (EC 1.1.3.15). Source: Glycolate oxidase isoforms are distributed between the bundle sheath and mesophyll tissues of maize leaves (PMID 12964860).
  Glycolate + O2 => H2O2 + Glyoxylate; tissue mesophyll; rate law Michaelis-Menten; pH 7.5, 25 °C; specific enz. activity 7.5e-06 mol s^-1 g^-1, concentration(Glycolate) 0 to 0.005 M, Km(Glycolate) 2.3e-05 M
  O2 + Glycolate => Glyoxylate + H2O2; tissue bundle sheath; rate law Michaelis-Menten; pH 7.5, 25 °C; concentration(Glycolate) 0 to 0.005 M, Km(Glycolate) 6.5e-05 M, specific enz. activity 2.1e-05 mol s^-1 g^-1